Basal body;End piece;Flagellar centriole;Mid piece;Mitotic spindle;Primary cilium;Principal piece
Organism: Homo sapiens
Source: HPA subcellular, additional location

Members (2):
1. IFT20, IFT22